Pathway: L-methionine biosynthesis via salvage pathway
Organism: Glaesserella parasuis serovar 5 (strain SH0165) (Haemophilus parasuis)

Class: Amino-acid biosynthesis

Sub-pathway: S-methyl-5-thio-alpha-D-ribose 1-phosphate from S-methyl-5'-thioadenosine (hydrolase route)
Step 1 of 2: 5'-methylthioadenosine/S-adenosylhomocysteine nucleosidase, gene mtnN (HAPS_1552), UniProt B8F704, EC 3.2.2.9
  S-adenosyl-L-homocysteine + H2O = S-(5-deoxy-D-ribos-5-yl)-L-homocysteine + adenine [RHEA:17805]
  S-methyl-5'-thioadenosine + H2O = 5-(methylsulfanyl)-D-ribose + adenine [RHEA:13617]
  5'-deoxyadenosine + H2O => 5-deoxy-D-ribose + adenine [RHEA:29859]
  Evidence for the pathway: by sequence model
